Reaction: 1,2-Diacyl-sn-glycerol(16:1(9Z)/20:4(5Z,8Z,11Z,14Z)) (MNXM1091528) + ATP (MNXM3) = 1-9-hexadecenoyl-2-5,8,11,14-eicosatetraenoyl-sn-glycerol-3-phosphate (MNXM1093540) + ADP (MNXM40333)
Not balanced or not checked.
Compounds:
- 1,2-Diacyl-sn-glycerol(16:1(9Z)/20:4(5Z,8Z,11Z,14Z)) (MNXM1091528; biggM:12dgr1619Z204n6)
- ATP (MNXM3; chebi:30616), C10H12N5O13P3, charge -4, SMILES NC1=NC=NC2=C1N=CN2[C@@H]1O[C@H](COP(=O)([O-])OP(=O)([O-])OP(=O)([O-])[O-])[C@@H](O)[C@H]1O
- 1-9-hexadecenoyl-2-5,8,11,14-eicosatetraenoyl-sn-glycerol-3-phosphate (MNXM1093540; biggM:pa1619Z204n6)
- ADP (MNXM40333; chebi:456216), C10H12N5O10P2, charge -3, SMILES NC1=NC=NC2=C1N=CN2[C@@H]1O[C@H](COP(=O)([O-])OP(=O)([O-])[O-])[C@@H](O)[C@H]1O

The same reaction in each source database:
- BiGG: ADP C10H12N5O10P2 + H+ + 1-9-hexadecenoyl-2-5,8,11,14-eicosatetraenoyl-sn-glycerol-3-phosphate = ATP C10H12N5O13P3 + 1,2-Diacyl-sn-glycerol(16:1(9Z)/20:4(5Z,8Z,11Z,14Z))

Names: Diacylglycerol kinase(16:1(9Z)/20:4(5Z,8Z,11Z,14Z))

Source identifiers: BiGG DAGK_HDE_ARA_c
MetaNetX MNXR155602
